HDAC10: pathway-derived functional interactions
Reactome functional interaction network. Organism: Homo sapiens.

HDAC10 is functionally linked, without direction, to [same complex, shared input] NCOR1, NCOR2, RBPJ, SNW1, TBL1X, TBL1XR1.
HDAC10 is functionally linked, without direction, to [shared input] NOTCH1.